core-histone (H2A/H2B/H3/H4)-TDIF2-TDT complex
Homo sapiens, CORUM

The authors propose a dual function for TdIF2 in the N region synthesis. One is the function as an inhibitor of TdT. The other is that of a chromatin remodeling protein.

Functions: DNA binding; nucleus; chromatin remodeling
Cell line: in vitro
Purification: coimmunoprecipitation
Reference: PMID 12786946

Subunits (6):
- H2BC21 (H2B clustered histone 21): Histone H2B type 2-E
- DNTTIP2 (deoxynucleotidyltransferase terminal interacting protein 2): Deoxynucleotidyltransferase terminal-interacting protein 2
- DNTT (DNA nucleotidylexotransferase): DNA nucleotidylexotransferase
- H3C1 (H3 clustered histone 1): Histone H3.1
- H2AC20 (H2A clustered histone 20): Histone H2A type 2-C
- H4C1 (H4 clustered histone 1): Histone H4
